Compound: Adiantifoline
KEGG compound C09323

## Properties
* Formula: C42H50N2O9
* Exact mass: 726.3516
* Mol weight: 726.85

## Classification
* Phytochemical compounds > Alkaloids > Alkaloids derived from tyrosine > Isoquinoline alkaloids

## Cross-references
* CAS: 20823-96-5
* PubChem: 11514
* KNApSAcK: C00001791
* NIKKAJI: J2.769.195A
